syn-copalyl-diphosphate synthase
KEGG ortholog K14043
Symbol: CPS4
EC: 5.5.1.14

Reactions catalysed:
* Geranylgeranyl diphosphate <=> 9alpha-Copalyl diphosphate (R06312)

Pathways:
* Diterpenoid biosynthesis (map00904)
* Biosynthesis of secondary metabolites (map01110)

Functional classification:
* Enzymes > 5. Isomerases > 5.5  Intramolecular lyases > 5.5.1  Intramolecular lyases (only sub-subclass identified to date) > 5.5.1.14  syn-copalyl-diphosphate synthase

Genes in model organisms:
* Oryza sativa japonica (Japanese rice): CPS4

Cross-references:
* GO: 0051498

References:
* Otomo K et al. Biological functions of ent- and syn-copalyl diphosphate synthases in rice: key enzymes for the branch point of gibberellin and phytoalexin biosynthesis. Plant J 39:886-93 (2004) PMID:15341631
